Bile Acids and Salts
Gallus gallus, Comparative Toxicogenomics Database, MeSH D001647

Bile Acids and Salts results in increased activity of protein:
- NR1I2 (PMID 15718292)
